peptidyl-dipeptidase A
KEGG ortholog K01283
Symbol: ACE, CD143
EC: 3.4.15.1

Pathways:
Renin-angiotensin system (map04614)
Renin secretion (map04924)
Chagas disease (map05142)
Coronavirus disease - COVID-19 (map05171)
Hypertrophic cardiomyopathy (map05410)
Diabetic cardiomyopathy (map05415)

Diseases:
Allograft rejection (H00083)
Renal tubular dysgenesis (H00575)
Diabetic nephropathy (H01456)
Diabetic retinopathy (H01457)
Microvascular complications of diabetes (H02559)

Functional classification:
KEGG Orthology (KO) > Brite Hierarchies > Protein families: metabolism > Peptidases and inhibitors
KEGG Orthology (KO) > Brite Hierarchies > Protein families: signaling and cellular processes > Exosome
KEGG Orthology (KO) > Brite Hierarchies > Protein families: signaling and cellular processes > CD molecules
Enzymes > 3. Hydrolases > 3.4  Acting on peptide bonds (peptidases) > 3.4.15  Peptidyl-dipeptidases > 3.4.15.1  peptidyl-dipeptidase A
Peptidases and inhibitors > Metallo peptidases > Family M2
Exosome > Exosomal proteins > Exosomal proteins of other body fluids (saliva and urine)
CD molecules > Proteins

Genes in model organisms:
Homo sapiens (human): ACE
Mus musculus (house mouse): Ace, Ace3
Drosophila melanogaster (fruit fly): Ance-5, Acer, Ance-2, Ance-3, Ance-4, Ance
Caenorhabditis elegans (nematode): acn-1
Rattus norvegicus (rat): Ace, Ace3
Danio rerio (zebrafish): ace

References:
Soubrier F et al. Two putative active centers in human angiotensin I-converting enzyme revealed by molecular cloning. Proc Natl Acad Sci U S A 85:9386-90 (1988) PMID:2849100
Wei L et al. The two homologous domains of human angiotensin I-converting enzyme interact differently with competitive inhibitors. J Biol Chem 267:13398-405 (1992) PMID:1320019
Taylor CA et al. The Acer gene of Drosophila codes for an angiotensin-converting enzyme homologue. Gene 181:191-7 (1996) PMID:8973330
